CKMT1A (creatine kinase, mitochondrial 1A)
Homo sapiens, PhosphoSitePlus regulatory sites

Protein type: Amino Acid Metabolism - arginine and proline; EC 2.7.3.2; Kinase, other; Mitochondrial
UniProt: P12532

Modified sites with a known effect (1):
- Y153 phosphorylation: ASKIRSGyFDERYVL | function: protein stabilization; molecular association, regulation; enzymatic activity, induced | process: carcinogenesis, induced; cell growth, induced; signaling pathway regulation | protein binding: HSP75 (disrupted) | note: regulates PCr energy shuttle pathway | PMID 30174304
